Reaction: L-carnitine,NADH:oxygen oxidoreductase (trimethylamine-forming)
KEGG reaction R11875

Equation:
L-Carnitine + NADH + H+ + Oxygen <=> (3R)-3-Hydroxy-4-oxobutanoate + Trimethylamine + NAD+ + H2O

Compounds:
- H2O (C00001, H2O)
- NAD+ (C00003, C21H28N7O14P2)
- NADH (C00004, C21H29N7O14P2)
- Oxygen (C00007, O2)
- H+ (C00080, H)
- L-Carnitine (C00318, C7H15NO3)
- Trimethylamine (C00565, C3H9N)
- (3R)-3-Hydroxy-4-oxobutanoate (C21761, C4H6O4)

Substrate-product pairs:
- L-Carnitine / (3R)-3-Hydroxy-4-oxobutanoate (RC03505)

Enzymes:
- carnitine monooxygenase (EC 1.14.13.239)

Comment:
- NADPH (see R11911)

Cross-references:
- RHEA: 55399
